CORO1B (Homo sapiens): relations recorded in PhosphoSitePlus

CORO1B has its phosphorylation controlled by MAPK14 [PMID 16027158, 17350576, 22619279, 25800056, 27592029, 33275893]; PRKCA [PMID 16027158, 17350576, 22619279, 25800056, 27592029, 33275893]; PRKCE [PMID 16027158, 17350576, 22619279, 25800056, 27592029, 33275893].